Epididymal agenesis
Key event 2212, AOP-Wiki

Level of organisation: Organ
Organ: epididymis
Component: process animal organ formation (GO:0048645), object epididymis (UBERON:0001301), action abnormal
Upstream events: Decrease, circulating testosterone levels
Downstream events: Impaired, Spermatogenesis
Taxa (evidence): Vertebrates (moderate)
Life stages: During development and at adulthood (moderate)
Sex: Male (high)

Part of:
- Decreased, Chicken Ovalbumin Upstream Promoter Transcription Factor II (COUP-TFII) leads to Impaired, Spermatogenesis (AOP 526, as key event)

How it works:
The epididymus is a tube that is connected to each testes which stores sperm during maturation, as well as where sperm develop motility and fertilization capability (James et al. 2020). Abnormalities observed in epididymides include narrowing, lengthening, shortening, tube formation, connection to testes, and agenesis or failure of the organ to develop. Epididymal agenesis and abnormal epididymal organ formation are indicative of improper reproductive organ formation during development (see Palermo et al. 2021 for review with focus on exposure to phthalates). Research in laboratory mammals has focused on the levels of steroid compounds necessary for proper reproductive development (Wilson et al. 2007; Kim et al. 2010; Gray et al. 2016), and the targeted disruption by toxicants during different periods of development (Foster and Harris 2005; Welsh et al. 2008).

How it is measured or detected:
Histological observations are required to detect failure for the epididymis to develop, as well as other abnormalities with the epididymis and surrounding reproductive tissue. Lower organ weight is suggestive that problems may be present but not a substitute for histological examination.

Taxonomic applicability:
Life Stage: Problems first can be observed during gonad development, with adverse outcome manifesting in mature individuals.
Sex: Applies to males.
Taxonomic: Most representative studies have been done in mammals (humans, lab mice, lab rats); plausible for all vertebrates.

References:
Foster, P.M.D. and Harris, M.W. 2005. Changes in Androgen-Mediated Reproductive Development in Male Rat Offspring Following Exposure to a Single Oral Dose of Flutamide at Different Gestational Ages. Toxicological Sciences 85: 1024–1032.
Gray, Jr., L.E., Furr, J., Tatum-Gibbs, K.R., Lambright, C., Sampson, H., Hannas, B.R., Wilson, V.S., Hotchkiss, A., and Foster, P.M.D. 2016. Establishing the “Biological Relevance” of Dipentyl Phthalate Reductions in Fetal Rat Testosterone Production and Plasma and Testis Testosterone Levels. Toxicological Sciences 149(1): 178–191.
James, E.R., Carrell, D.T., Aston, K.I., Jenkins, T.G., Yeste, M., and Salas-Huetos, A. 2020. The Role of the Epididymis and the Contribution of Epididymosomes to Mammalian Reproduction. International Journal of Molecular Sciences 21: 5377.
Kim, T.S., Jung, K.K., Kim, S.S., Kang, I.H., Baek, J.H., Nam, H.-S., Hong, S.-K., Lee, B.M., Hong, J.T., Oh, K.W., Kim, H.S., Han, S.Y., and Kang, T.S. 2010. Effects of in Utero Exposure to DI(n-Butyl) Phthalate on Development of Male Reproductive Tracts in Sprague-Dawley Rats. Journal of Toxicology and
Environmental Health, Part A 73(21-22): 1544-1559.
Palermo, C.M., Foreman, J.E., Wikoff, D.S., and Lea, I. 2021. Development of a putative adverse outcome pathway network for male rat reproductive tract abnormalities with specific considerations for the androgen sensitive window of development. Current Research in Toxicology 2: 254–271.
Welsh, M., Saunders, P.T.K., Fisken, M., Scott, H.M., Hutchison, G.R., Smith, L.R. and Sharpe, R.M. 2008. Identification in rats of a programming window for reproductive tract masculinization, disruption of which leads to hypospadias and cryptorchidism. Journal of Clinical Investigation 118(4): 1479-1490.
Wilson, V.S., Howdeshell, K.L., Lambright, C.S., Furr, J., Gray, Jr., L.E. 2007. Differential expression of the phthalate syndrome in male Sprague–Dawley and Wistar rats after in utero DEHP exposure. Toxicology Letters 170: 177–184.
NOTE: Italics indicate edits from John Frisch